# ITGA4-ITGAB7-VCAM1 complex

Organism: Homo sapiens
Source: CORUM
Cell line: peripheral blood T lymphocytes
Purification: coimmunoprecipitation
Reference: PMID 1372909

Subunits (3):
- ITGB7 (integrin subunit beta 7): Integrin beta-7
- ITGA4 (integrin subunit alpha 4): Integrin alpha-4
- VCAM1 (vascular cell adhesion molecule 1): Vascular cell adhesion protein 1

Functions: cell adhesion; integrin complex
Drugs: Antegren (Natalizumab) is a humanized monoclonal antibody directed against alpha 4-integrin. This antibody binds to the alpha 4 subunit of alpha 4 beta 1-integrin (VLA-4) and alpha 4 beta 7-integrin on leukocytes and blocks the interaction of these integrins with their ligands (VCAM and MadCAM). (PMID:12243004)Vedolizumab does not inhibit adhesion of alpha4beta7 to VCAM-1.(PMID:19509315)
